Compound: Miconazole nitrate
KEGG compound C08070

Properties
Formula: C18H14Cl4N2O. HNO3
Exact mass: 476.9817
Mol weight: 479.13

Comment
Same as: D00882

Cross-references
CAS: 22832-87-7
PubChem: 10270
ChEBI: 6924
NIKKAJI: J290.015G
